Lipopolysaccharide metabolism: steps and enzymes across species

Class: Bacterial outer membrane biogenesis. Curated in 41 organisms.

Members:
- Lipopolysaccharide core heptose(II)-phosphate phosphatase (EC 3.1.3.-), 41 proteins
